Automatic matches of the figure's words to Homo sapiens gene names (unchecked): VIM, ACTA2, CDH1, FN1, COL1A1

Caption: Simplified scheme of the antifibrotic effect of NEN mediated by cell cycle arrest and mTORC1 signalling inhibition.
Paper: Niclosamide Ethanolamine Salt Alleviates Idiopathic Pulmonary Fibrosis by Modulating the PI3K-mTORC1 Pathway. Xiaolin Pei, et al. Cells. 2022 Feb;11(3):346. PMC8834116, F7
Pathway figure: Niclosamide Ethanolamine Salt Alleviates Idiopathic Pulmonary Fibrosis by Modulating the PI3K-mTORC1 Pathway
